Coenzyme A biosynthesis in Anaeromyxobacter dehalogenans (strain ATCC BAA-258 / DSM 21875 / 2CP-1)

Class: Cofactor biosynthesis

Sub-pathway: CoA from (R)-pantothenate
Step 1 of 5: Type III pantothenate kinase, gene coaX (A2cp1_1572), UniProt B8J561, EC 2.7.1.33
  (R)-pantothenate + ATP = (R)-4'-phosphopantothenate + ADP + H(+) [RHEA:16373]
  Cofactors: NH4(+), K(+)
  Location: Cytoplasm
  Function: Catalyzes the phosphorylation of pantothenate (Pan), the first step in CoA biosynthesis.
  Evidence for the pathway: by sequence model
Step 4 of 5: Phosphopantetheine adenylyltransferase, gene coaD (A2cp1_2205), UniProt B8J9D7, EC 2.7.7.3
  (R)-4'-phosphopantetheine + ATP + H(+) = 3'-dephospho-CoA + diphosphate [RHEA:19801]
  Cofactors: Mg(2+)
  Location: Cytoplasm
  Evidence for the pathway: by sequence model
